Regulon: glmS regulon
Organism: Lactobacillus plantarum WCFS1
Source: RegPrecise 3
Regulator type: RNA regulatory element
Size: 1 genes in 1 operons
Method: comparative genomics reconstruction; positions are relative to the first gene's start codon
Biological process: Amino sugar metabolism
Effector: Glucosamine-6-phosphate
Regulator family: RF00234
Regulog: glmS - Lactobacillaceae

Regulated operons:
Operon glmS
  Element: AAAGCGGAATAGCGC... at -183 (score 94)
  glmS (lp_0822): Glucosamine--fructose-6-phosphate aminotransferase [isomerizing] (EC 2.6.1.16)
